3,4-Dehydro-6-hydroxymellein
KEGG compound C03830

[Properties]
  Formula: C10H8O4
  Exact mass: 192.0423
  Mol weight: 192.17

[Cross-references]
  PubChem: 6573
  ChEBI: 1369
  KNApSAcK: C00000551
  J-GLOBAL: J61.259F
